# Spectinomycin Anti-bacterial Action Pathway (SMP0124484, PW125964)

Organism: Homo sapiens
Category: Metabolite Pathway / Drug Action

## Description
Spectinomycin is an aminocyclitol antibiotic used to treat susceptible strains of gram-negative bacteria, Neisseria gonorrhoeae. It is used (as its dihydrochloride pentahydrate) to treat gonorrhea. It is produced by the bacterium Streptomyces spectabilis. Spectinomycin is an inhibitor of protein synthesis in the bacterial cell by binding to the 30S ribosomal subunit. As a result, this agent interferes with the initiation of protein synthesis and with proper protein elongation. This eventually leads to bacterial cell death.

## Compounds and other labels in the diagram
Protein; Spectinomycin